Endochondral ossification with skeletal dysplasias
Homo sapiens pathway, WikiPathways WP4808
Classified as: brachydactyly type A1; chondrodysplasia Blomstrand type; metaphyseal dysplasia; regulatory pathway; metaphyseal dysplasia-maxillary hypoplasia-brachydacty syndrome; polydactyly; chondrocyte; spondylometaepiphyseal dysplasia, short limb-hand type; osteoclast; obsolete osteochondroclast; osteogenesis imperfecta; Greig cephalopolysyndactyly syndrome; achondroplasia; hypochondroplasia; spondyloepimetaphyseal dysplasia, Missouri type; osteoglophonic dysplasia; camptodactyly-tall stature-scoliosis-hearing loss syndrome; Jansen's metaphyseal chondrodysplasia; Eiken syndrome; Schmid metaphyseal chondrodysplasia; Crouzon syndrome-acanthosis nigricans syndrome; cleidocranial dysplasia; acrocapitofemoral dysplasia; Pallister-Hall syndrome; Pfeiffer syndrome; Muenke Syndrome

Taken from existing Endochondral Ossification pathway

Added diseases linked with a dotted arrow to GeneProduct nodes, dotted arrow indicates what diseases are caused by mutation in the respective genes.

Steps of the pathway:
- FGF18 -> FGFR3
- FGF18 -> VEGFA
- FGFR3 -> OMIM:100800 Achondroplasia; OMIM:612247 Crouzon syndrome with acanthosis nigricans; OMIM:616482 Achondroplasia, severe, with developmental delay and acanthosis nigricans; OMIM:187601 Thanatophoric dysplasia, type II; OMIM:187600 Thanatophoric dysplasia, type I; OMIM:602849 Muenke syndrome; OMIM:146000 Hypochondroplasia; OMIM:610474 Camptodactyly, tall stature, and hearing loss syndrome (dashed line)
- FGFR3 -> STAT1
- STAT1 -> Hypertrophy
- STAT1 -| Proliferation
- Hypertrophy -| COL2A1
- Hypertrophy -> IHH (dashed line)
- Hypertrophy -> COL10A1
- COL2A1 -> OMIM:151210 Platyspondylic lethal skeletal dysplasia, Torrance type; OMIM:183900 Spondyloepiphyseal dysplasia congenita; OMIM:609162 Czech dysplasia; OMIM:184250 Spondyloepimetaphyseal dysplasia, Strudwick type; OMIM:108300 Stickler syndrome, type I; OMIM:271700 Spondyloperipheral dysplasia; OMIM:200610 Achondrogenesis, type II; OMIM:608805 Avascular necrosis of femoral head, primary, 1; OMIM:156550 Kniest dysplasia (dashed line)
- COL2A1 -> Hypertrophy
- COL2A1 -> MMP13
- COL2A1 -> DDR2
- COL2A1 -> degradation (with (MMP13, MMP9))
- MMP13 -> OMIM:602111 Spondyloepimetaphyseal dysplasia, Missouri type; OMIM:250400 Metaphyseal dysplasia, Spahr type (dashed line)
- DDR2 -> OMIM:271665 Spondylometaepiphyseal dysplasia, short limb-hand type (dashed line)
- IHH -> Proliferation
- IHH <-> BMPs
- IHH -> OMIM:185900 Chromosome 2q35 duplication syndrome; OMIM:607778 Acrocapitofemoral dysplasia; OMIM:112500 Brachydactyly, type A1 (dashed line)
- IHH -> Osteoblastic differentiation
- IHH -> PTCH (PTCH1)
- IHH -> TGFB2
- BMPs -| FGF2
- FGF2 -| Proliferation
- FGF2 -| IHH
- FGF2 -| PTHR1 (PTH1R)
- PTHR1 (PTH1R) -| Hypertrophy
- PTHR1 (PTH1R) -> Proliferation
- PTHR1 (PTH1R) -> OMIM:600002 Eiken syndrome; OMIM:215045 Chondrodysplasia, Blomstrand type; OMIM:156400 Metaphyseal chondrodysplasia, Jansen type (dashed line)
- PTCH (PTCH1) -| GLI3
- PTCH (PTCH1) -> TGFB2
- GLI3 -> Hypertrophy (dashed line)
- GLI3 -| Proliferation
- GLI3 -| PTHrP (PTHLH) (dashed line)
- GLI3 -> OMIM:174700 Polydactyly, Preaxial IV; OMIM:146510 Pallister-Hall syndrome; OMIM:175700 Greig cephalopolysyndactyly syndrome (dashed line)
- PTHrP (PTHLH) -> Sox9
- PTHrP (PTHLH) -> PTHR1 (PTH1R)
- PTHrP (PTHLH) -> Bapx1 (NKX3-2)
- Sox9 -| Hypertrophy
- Sox9 -> Proliferation
- Sox9 -> COL2A1
- Sox9 -| RUNX2
- Sox9 -> SOX6
- Sox9 -> SOX5
- RUNX2 -> Hypertrophy
- RUNX2 -> IHH
- RUNX2 -> COL10A1
- RUNX2 -> OMIM:119600 Cleidocranial dysplasia; OMIM:156510 Metaphyseal dysplasia with maxillary hypoplasia with or without brachydactyly (dashed line)
- COL10A1 -> DDR2
- COL10A1 -> OMIM:156500 Metaphyseal chondrodysplasia, Schmid type (dashed line)
- SOX6 -| Full differentiation
- SOX5 -| Full differentiation
- Bapx1 (NKX3-2) -| RUNX2
- TGFB2 -> PTHrP (PTHLH)
- TGFB2 -| Adseverin (SCIN)
- Adseverin (SCIN) -> Hypertrophy
- VEGFA -> Vascular invasion
- Growth hormone (GH1) -> GH receptor (GHR)
- GH receptor (GHR) -> IGF1
- IGF1 -> IGF1R
- IGF1R -> Hypertrophy (dashed line)
- IGF1R -> Proliferation
- FrzB-1 -| WNT signaling canonical / non-canonical
- WNT signaling canonical / non-canonical is linked to Hypertrophy
- WNT signaling canonical / non-canonical is linked to Proliferation
- THRA -> IGF1
- THRA -> IGF1R
- THRA -> AKT (AKT1)
- THRA -> STAT5 (STAT5B)
- TNAP -> Mineralization
- TNAP -> Hypertrophy
- RUNX2 -> OMIM:156510 Metaphyseal dysplasia with maxillary hypoplasia with Or without brachydactyly; OMIM:119600 Cleidocranial dysplasia (dashed line)
- RUNX2 -> VEGFA
- Carminerin (CST5) -| NPP1 (ENPP1)
- Carminerin (CST5) -> Dying
- Carminerin (CST5) -> Hypertrophy
- NPP1 (ENPP1) -| Mineralization
- BMP6 is linked to Hypertrophy (Direction of effect unclear)
- BMP6 -> Proliferation (dashed line)
- IGF2 -> IGF1R
- KIF3A -| Hypertrophy
- TG737 (IFT88) -> Hypertrophy
- Triiodothyronine -> THRA
- Triiodothyronine -> Dying
- THRA -> FGFR3
- THRA -> Hypertrophy
- Thyroid hormone -> THRA
- BMP7 -> Proliferation
- Aggrecan (ACAN) -> degradation (with (MMP13, MMP9), (ADAMTS5, ADAMTS1, ADAMTS4))
- Gs -> cAMP
- cAMP -> PKA (PRKACA)
- PKA (PRKACA) -> Sox9
- MMP9 -> OMIM:613073 Metaphyseal anadysplasia 2 (dashed line)
- Integrins is linked to COL2A1
- Integrins is linked to COL10A1
- PTH -> PTHR1 (PTH1R)
- PTH -| RUNX2
- Thyroid hormone -| PTHR1 (PTH1R)
- C4ST1 (CHST11) -> TGFB1 (dashed line)
- TGFB1 -> Dying
- TGFB1 -| Hypertrophy
- TGFB1 -> PTHrP (PTHLH)
- MEF2C -> COL10A1
- MEF2C -> RUNX2
- SERPINH1 -> OMIM:613848 Osteogenesis imperfecta, type X (dashed line)
- Oxygen -> RUNX2
- Oxygen -> HDAC4
- HDAC4 -| RUNX2
- HDAC4 -> OMIM:600430 Chromosome 2q37 deletion syndrome (dashed line)
- FGFR1 -> OMIM:615465 Hartsfield syndrome; OMIM:101600 Pfeiffer syndrome; OMIM:166250 Osteoglophonic dysplasia (dashed line)
- (RUNX3, RUNX2) -> Full differentiation
- CDKN1C -> OMIM:614732 Intrauterine growth retardation, metaphyseal dysplasia, adrenal hypoplasia congenita, and genital anomalies (dashed line)
- MGP -> OMIM:245150 Keutel syndrome (dashed line)

Also drawn, without a connecting line: Cathepsin L2 (CTSV); PLAT; PLAU

Gene products (64): ALPL, SPP1, FGFR3, MMP13, ACAN, BMPR1A, IHH, FGFR1, IGF2, BMP6, IGF1, SLC38A2, TGFB1, CAB39, MEF2C, COL2A1, ADAMTS5, RUNX3, PTH, FGF18, CALM1, SCIN, RUNX2, FGF2, SOX6, PTCH1, ENPP1, PRKACA, KIF3A, TNAP, CHST11, CTSV, TGFB2, AKT1, GH1, GLI3, HMGCS1, VEGFA, MMP9, SERPINH1, BMP7, CDKN1C, SOX9, THRA, STAT1, ADAMTS1, GHR, PLAU, MGP, STAT5B, COL10A1, ADAMTS4, IGF1R, IFT88, DDR2, NKX3-2, CST5, FRZB, PLAT, HDAC4, PTHLH, PTH1R, SOX5, TIMP3

Small molecules: Oxygen, Triiodothyronine, Thyroid hormone, cAMP

Diagram labels: Cartilage; Chondrocyte proliferation; Chondrocyte (pre)hypertrophy; Chondrocyte death; Removal of extracellular matrix and invasion by bone cells; Bone; Removal of cartilage matrix; Cathepsins and calpains
Notes on components:
- Adseverin (SCIN): PMID: 17097081
- Cathepsin L2 (CTSV): Taken as homologue to mouse Cathepsin L (Ctsl)
- Carminerin (CST5): Taken as human homologue of mouse Cst10
- Carminerin (CST5): PMID: 13679380
References:
- Randau TM et al. (2013) The effect of dexamethasone and triiodothyronine on terminal differentiation of primary bovine chondrocytes and chondrogenically differentiated mesenchymal stem cells. PLoS One. PMID 23977373
- Belluoccio D et al. (2008) A microarray approach for comparative expression profiling of the discrete maturation zones of mouse growth plate cartilage. Biochim Biophys Acta. PMID 18374667
- Mackie EJ et al. (2008) Endochondral ossification: how cartilage is converted into bone in the developing skeleton. Int J Biochem Cell Biol. PMID 17659995